MNXR203442: reaction in the MetaNetX namespace

Reaction: 2-oxoglutarate (MNXM1368744) + dIMP (MNXM1922) + H(+) (MNXM1) + O2 (MNXM735438) + chloride (MNXM735978) = CO2 (MNXM13) + 2'-Cl-dIMP (MNXM1411813) + succinate (MNXM25) + H2O (WATER)
Mass and charge balanced.
Compounds:
- 2-oxoglutarate (MNXM1368744; chebi:16810), C5H4O5, charge -2, SMILES O=C([O-])CCC(=O)C(=O)[O-]
- dIMP (MNXM1922; chebi:61194), C10H11N4O7P, charge -2, SMILES O=C1NC=NC2=C1N=CN2[C@H]1C[C@H](O)[C@@H](COP(=O)([O-])[O-])O1
- H(+) (MNXM1; mnx:PROTON), H, charge 1, SMILES [H+]
- O2 (MNXM735438; chebi:15379), O2, charge 0, SMILES O=O
- chloride (MNXM735978; chebi:17996), Cl, charge -1, SMILES [Cl-]
- CO2 (MNXM13; chebi:16526), CO2, charge 0, SMILES O=C=O
- 2'-Cl-dIMP (MNXM1411813; chebi:231723), C10H10ClN4O7P, charge -2, SMILES O=C1NC=NC2=C1N=CN2[C@@H]1O[C@H](COP(=O)([O-])[O-])[C@@H](O)[C@H]1Cl
- succinate (MNXM25; chebi:30031), C4H4O4, charge -2, SMILES O=C([O-])CCC(=O)[O-]
- H2O (WATER; mnx:WATER), H2O, charge 0, SMILES [H]O[H]

The same reaction in each source database:
- Rhea 81839: dIMP + chloride + 2-oxoglutarate + O2 + H(+) = 2'-Cl-dIMP + succinate + CO2 + H2O
